Wnt signaling
Mus musculus pathway, WikiPathways WP403
This pathway was inferred from Homo sapiens pathway WP428(r28695)] with a 98% conversion rate.
Classified as: Wnt signaling pathway

Wnt proteins are secreted morphogens that are required for basic developmental processes, such as cell-fate specification, progenitor-cell proliferation and the control of asymmetric cell division, in many different species and organs. There are at least three different Wnt pathways: the canonical pathway, the planar cell polarity (PCP) pathway and the Wnt/Ca2+ pathway. In the canonical Wnt pathway, the major effect of Wnt ligand binding to its receptor is the stabilization of cytoplasmic beta-catenin through inhibition of the bea-catenin degradation complex. Beta-catenin is then free to enter the nucleus and activate Wnt-regulated genes through its interaction with TCF (T-cell factor) family transcription factors and concomitant recruitment of coactivators. Planar cell polarity (PCP) signaling leads to the activation of the small GTPases RHOA (RAS homologue gene-family member A) and RAC1, which activate the stress kinase JNK (Jun N-terminal kinase) and ROCK (RHO-associated coiled-coil-containing protein kinase 1) and leads to remodelling of the cytoskeleton and changes in cell adhesion and motility. WNT-Ca2+ signalling is mediated through G proteins and phospholipases and leads to transient increases in cytoplasmic free calcium that subsequently activate the kinase PKC (protein kinase C) and CAMKII (calcium calmodulin mediated kinase II) and the phosphatase calcineurin.

Source: KEGG.

Interactions:
- (Fzd3, Fzd8, Fzd10, Fzd7, Sfrp4, Fzd1, Fzd6, Fzd5, Fzd9, Fzd2) leads to (Dvl3, Dvl2, Dvl1) (dashed line)
- (Dvl3, Dvl2, Dvl1) leads to Cytoskeleton (dashed line)
- (Dvl3, Dvl2, Dvl1) leads to Rhoa:Rac1 complex
- (Dvl3, Dvl2, Dvl1) leads to Ppp2r5c:Ppp2r5e complex (dashed line)
- (Dvl3, Dvl2, Dvl1) leads to Frat1 (dashed line)
- (Dvl3, Dvl2, Dvl1) inhibits Axin1
- Rhoa:Rac1 complex leads to (Mapk9, Mapk10)
- (Mapk9, Mapk10) leads to [Apoptosis]
- Ppp2r5c:Ppp2r5e complex inhibits Axin1
- Axin1 <-> Gsk3b (inhibited by Frat1)
- Ldlr leads to (Dvl3, Dvl2, Dvl1) (dashed line)
- Fzd6 leads to (Prkcb, Prkch, Prkd1, Prkca, Prkce, Prkcc (Prkcg), Prkcq, Prkci, Prkcz, Prkcd) (with Fzd5, Fzd3; dashed line)
- Csnk1e leads to Axin1 (dashed line)
- Ctnnb1 leads to Phosphorylated (with Apc)
- Phosphorylated leads to Ubiquitin tagged B-catenin
- Ubiquitin tagged B-catenin leads to 26S proteasome degradation
- Pafah1b1:Fbxw2 complex leads to B-catenin
- TCF-1/LEF [nucleus] inhibits (Plau, Ccnd1, Jun, Ccnd3, Fosl1, Myc, Ccnd2) (inhibited by Ctnnb1)

Also drawn, without a connecting line: Frizzled ligands (Wnt3a, Wnt7a, Wnt11, Wnt1, Wnt5b, Wnt2, Wnt2b, Wnt6, Wnt5a, Wnt16, Wnt4, Wnt3, Wnt10b, Wnt7b, Wnt10a)

Genes and proteins (60): Dvl3, Rhoa, Rac1, Plau, Prkcb, Prkch, Frat1, Gsk3b, Apc, Wnt3a, Fzd3, Mapk9, Csnk1e, Ccnd1, Ldlr, Fzd8, Prkd1, Wnt7a, Wnt11, Wnt1, Prkca, Jun, Fzd10, Fzd7, Ppp2r5c, Wnt5b, Ctnnb1, Wnt2, Prkce, Wnt2b, Sfrp4, Prkcg, Pafah1b1, Dvl2, Wnt6, Ccnd3, Wnt5a, Fzd1, Wnt16, Fzd6, Wnt4, Ppp2r5e, Wnt3, Axin1, Wnt10b, Prkcq, Fzd5, Wnt7b, Dvl1, Prkci, Wnt10a, Fosl1, Mapk10, Myc, Prkcz, Ccnd2, Fzd9, Fbxw2, Prkcd, Fzd2

Linked pathways: Apoptosis
Diagram labels: Recruitment to unknown; Ubiquitin conjugating enzyme; Nucleus; Transcriptional activation
Notes on components:
- Gsk3b: MOUSE:KG38 MOUSE
References:
- Nusse R (2005) Wnt signaling in disease and in development. Cell Res. PMID 15686623